EC 3.5.1.96: succinylglutamate desuccinylase (BRENDA)
Reaction: N-succinyl-L-glutamate + H2O = succinate + L-glutamate
Class: Hydrolases > Acting on carbon-nitrogen bonds, other than peptide bonds > In linear amides
Synonyms: aruE
BRENDA pathways: arginine metabolism
KEGG pathways: Arginine and proline metabolism
MetaCyc pathways: L-arginine degradation II (AST pathway)

Itoh, Y. Cloning and characterization of the aru genes encoding enzymes of the catabolic arginine succinyltransferase pathway in Pseudomonas aeruginosa (1997), J. Bacteriol., 179, 7280-7290.
Organisms: Pseudomonas aeruginosa
Protein: astE (O50177)
Function: physiological function (enzyme is part of the arginine succinyltransferase pathway, which is the major arginine and ornithine utilization pathway under aerobic conditions in Pseudomonas aeruginosa. The aruR, aruC, aruD, aruB, and aruE genes specify the ArgR regulatory protein, N2-succinylornithine 5-aminotransferase, N-succinylglutamate 5-semialdehyde dehydrogenase, N2-succinylarginine dihydrolase, and N-succinylglutamate desuccinylase, respectively, and the aruF and aruG genes encode the subunits AruAI and AruAII of arginine and ornithine N2-succinyltransferases)
Names used: aruE

Schneider, B.L.; Kiupakis, A.K.; Reitzer, L.J. Arginine catabolism and the arginine succinyltransferase pathway in Escherichia coli (1998), J. Bacteriol., 180, 4278-4286.
Organisms: Escherichia coli
Protein: astE (P76215)
Substrates and products: only three enzymes of the ammonia-producing arginine succinyltransferase pathway can be measured in wild-type cells grown with ammonia as the sole nitrogen source: succinylarginine dihydrolase, succinylglutamate desuccinylase, and succinylornithine transaminase; N-succinyl-L-glutamate + H2O -> succinate + L-glutamate
Function: physiological function (final enzyme of the ammonia-producing arginine succinyltransferase pathway AST in Escherichia coli. Overproduction of AST enzymes results in faster growth with arginine and aspartate)
Expression: up-regulated (nitrogen limitation induces the enzymes of the ammonia-producing arginine succinyltransferase pathway AST. Maximal induction with arginine as the sole nitrogen source)

Vander Wauven, C.; Stalon, V. Occurrence of succinyl derivatives in the catabolism of arginine in Pseudomonas cepacia (1985), J. Bacteriol., 164, 882-886.
Organisms: Burkholderia cepacia, Burkholderia cepacia NCTC 10743
Substrates and products: no substrate: N2-acetylglutamate [Burkholderia cepacia]; N-succinyl-L-glutamate + H2O -> succinate + L-glutamate [Burkholderia cepacia]
Metals and ions: Co2+ (stimulation) [Burkholderia cepacia]
KM: 0.2 mM for N-succinyl-L-glutamate (pH 8.5, 37°C) [Burkholderia cepacia]
Expression: down-regulated (presence of succinate, glutamine, and to a lesser extent glutamate represses expression) [Burkholderia cepacia]; up-regulated (presence of arginine elicits expression) [Burkholderia cepacia]
pH optimum: 8.5 [Burkholderia cepacia]

Guo, Y.; Lu, B.; Tang, H.; Bi, D.; Zhang, Z.; Lin, L.; Pang, H. Tolerance against butanol stress by disrupting succinylglutamate desuccinylase in Escherichia coli (2019), RSC Adv., 9, 11683-11695 .
Organisms: Escherichia coli, Escherichia coli BW25113
Protein: astE (P76215) [Escherichia coli, Escherichia coli BW25113]
Function: malfunction (mutant BW25113-DELTAastE mainly regulates intracellular pH-homeostasis to adapt to butanol stress, indicating the non-negligible impact of pH on microbial butanol tolerance, broadening our understanding of microbial butanol tolerance and providing a strategy for the rational engineering of a more robust butanol-producing host) [Escherichia coli]; metabolism (analysis of the mechanism of the enzyme's tolerance to butanol, metabolome and GC-MS-based transcriptomics analysis showing that acid-activated glutaminase ybaS and the amino acid antiporter gadC are significantly upregulated, but the levels of L-arginine and glutamate are not significantly increased and decreased, detailed overview) [Escherichia coli]
Variants: construction of a butanol-tolerant Escherichia coli mutant strain BW25113-DELTAastE by disrupting gene astE (encoding succinylglutamate desuccinylase) to obtain higher butanol tolerance (increased by 34.6%). Analysis of the mechanism of increased tolerance to butanol in the mutant, overview. Mutant BW25113-DELTAastE mainly regulates intracellular pH-homeostasis to adapt to butanol stress, indicating the non-negligible impact of pH on microbial butanol tolerance, broadening our understanding of microbial butanol tolerance and providing a strategy for the rational engineering of a more robust butanol-producing host [Escherichia coli]
Cloning: gene astE, quantitative RT-PCR enzyme expression analysis [Escherichia coli]
Names used: astE [Escherichia coli]